SET domain containing
Organism: Homo sapiens
Source: HGNC, mainclass

Members (35):
- ASH1L, EHMT1, EHMT2, EZH1, EZH2, KMT2A, KMT2B, KMT2C, KMT2D, KMT2E, KMT5A, KMT5B, KMT5C, NSD1, NSD2, NSD3, SETD1A, SETD1B, SETD2, SETD3, SETD4, SETD5, SETD6, SETD7, SETD9, SETDB1, SETDB2, SETMAR, SMYD1, SMYD2, SMYD3, SMYD4, SMYD5, SUV39H1, SUV39H2